Left side:
- dTDP-beta-L-daunosamine [dTDP-β-L-daunosamine(1−)]: CHEBI:85417; formula C16H26N3O13P2, charge -1; SMILES Cc1cn([C@H]2C[C@H](O)[C@@H](COP(=O)([O-])OP(=O)([O-])O[C@@H]3C[C@H]([NH3+])[C@H](O)[C@H](C)O3)O2)c(=O)[nH]c1=O
- epsilon-rhodomycinone [ε-rhodomycinone]: CHEBI:75291; formula C22H20O9, charge 0; SMILES CC[C@@]1(O)C[C@H](O)c2c(O)c3c(c(O)c2[C@H]1C(=O)OC)C(=O)c1cccc(O)c1C3=O
Right side:
- rhodomycin D [rhodomycin D(1+)]: CHEBI:77073; formula C28H32NO11, charge 1; SMILES CC[C@@]1(O)C[C@H](O[C@H]2C[C@H]([NH3+])[C@H](O)[C@H](C)O2)c2c(O)c3c(c(O)c2[C@H]1C(=O)OC)C(=O)c1cccc(O)c1C3=O
- dTDP [dTDP(3−)]: CHEBI:58369; formula C10H13N2O11P2, charge -3; SMILES Cc1cn([C@H]2C[C@H](O)[C@@H](COP(=O)([O-])OP(=O)([O-])[O-])O2)c(=O)[nH]c1=O
- H(+) [hydron]: CHEBI:15378; formula H, charge 1; SMILES [H+]
Reaction SMILES (left to right): CC1=CN([C@H]2C[C@H](O)[C@@H](COP(=O)([O-])OP(=O)([O-])O[C@@H]3C[C@H]([NH3+])[C@H](O)[C@H](C)O3)O2)C(=O)NC1=O.CC[C@@]1(O)C[C@H](O)C2=C(O)\C3=C(C(=O)C4=C(C3=O)C(O)=CC=C4)/C(O)=C\2[C@H]1C(=O)OC>>CC[C@@]1(O)C[C@H](O[C@H]2C[C@H]([NH3+])[C@H](O)[C@H](C)O2)C2=C(C(O)=C3C(=O)C4=CC=CC(O)=C4C(=O)C3=C2O)[C@H]1C(=O)OC.CC1=CN([C@H]2C[C@H](O)[C@@H](COP(=O)([O-])OP(=O)([O-])[O-])O2)C(=O)NC1=O.[H+]
Status: approved, chemically balanced.

Enzymes curated in Swiss-Prot (1 proteins, 1 organisms):
- Streptomyces peucetius: dnrS, TDP-daunosamine transferase DnrS (Q54824)

Literature: PMID:10631513, PMID:7592454

These participants make up RHEA:45760: dTDP-beta-L-daunosamine + epsilon-rhodomycinone = rhodomycin D + dTDP + H(+)
Cross-references: MetaCyc RXN-14825; KEGG R06684
